MNXR135483: reaction in the MetaNetX namespace

Reaction: ATP (MNXM3) + H2O (WATER) = phosphate (MNXM9)
Not balanced or not checked.
EC numbers: 3.6.1.-

The same reaction in each source database:
- ModelSEED rxn07078: H2O + ATP = Phosphate
